(R)-mevalonate biosynthesis in Pongo abelii (Sumatran orangutan) (Pongo pygmaeus abelii)

Class: Metabolic intermediate biosynthesis

Sub-pathway: (R)-mevalonate from acetyl-CoA
Step 2 of 3: Hydroxymethylglutaryl-CoA synthase, cytoplasmic, gene HMGCS1, UniProt Q5R7Z9, EC 2.3.3.10
  acetoacetyl-CoA + acetyl-CoA + H2O => (3S)-3-hydroxy-3-methylglutaryl-CoA + CoA + H(+) [RHEA:10188]
  Location: Cytoplasm
  Function: Catalyzes the condensation of acetyl-CoA with acetoacetyl-CoA to form HMG-CoA, which is converted by HMG-CoA reductase (HMGCR) into mevalonate, a precursor for cholesterol synthesis.
Step 3 of 3: 3-hydroxy-3-methylglutaryl-coenzyme A reductase, gene HMGCR, UniProt Q5R6N3, EC 1.1.1.34
  (3S)-3-hydroxy-3-methylglutaryl-CoA + 2 NADPH + 2 H(+) => (R)-mevalonate + 2 NADP(+) + CoA [RHEA:15989]
  Regulation: Regulated by a negative feedback mechanism through sterols and non-sterol metabolites derived from mevalonate (By similarity). Phosphorylation at Ser-872 down-regulates the catalytic activity (By similarity).
  Location: Endoplasmic reticulum membrane; Multi-pass membrane protein. Peroxisome membrane; Multi-pass membrane protein
